SynGO synapse annotation of Bin1
GO-CAM causal activity model. Organism: Rattus norvegicus.
Rationale: Amphiphysin 2/BIN1 forms heterodimers with Amphyphysin 1 and enhances clathrin-mediated endocytosis as observed in an heterologous transferrin uptake assay. The same paper describes the occurence of Amphyphysin 2 in presynaptic terminals. 13/12/2017 Pim - The function of BIN1_RAT/Amphyphysin II in the process of 'synaptic vesicle endocytosis (GO:0048488)' is not shown directly, but inferred from the authors from (1) the known role of Amph1 in this process, (2) the in vivo participation of Amph1 and Amph2 in the same protein complex, (3) the localization of Amph2 on the membrane of SVs and (4) the role of Amph2 in CDE in a heterologous system. I allow this inference w/o a IC structure.. Experimental description: "Amph1 was cloned from a Matchmaker rat brain cDNA library ... The Amph2 splice variants Amph2-1 (seven clones) ... were found while screening the brain cDNA library for Amph1 isoforms". p. 2004
Gene products: Bin1

Annotated activities:
1. activity of Bin1 [PMID 9348539]
   part of: synaptic vesicle endocytosis (occurs in cerebellum) [PMID 9348539]